Pathway figure: ARTD1 (PARP1) activation and NAD+ in DNA repair and cell death
Paper: ARTD1 (PARP1) activation and NAD+ in DNA repair and cell death. Elise Fouquerel, et al. DNA Repair (Amst). ;0:27-32. PMC4252787, Figure 1

Caption: A. Structure of NAD. Nicotinamide adenine dinucleotide (NAD+) is composed of two nucleotides, an adenine monophosphate (AMP) and a nicotinamide mononucleotide (NMN) linked together by two phosphate groups. During the ADP-ribosylation reaction the ADP-ribose unit is transferred to target proteins by ARTD enzymes and a unit of nicotinamide (Nam) is released.B. Pathways of NAD+synthesis. NAD+ is synthesized by a de novo pathway from the amino acid tryptophan (black arrows) and by a salvage pathway (Blue arrows).
